# Hyoscyamine aldehyde <=> L-Hyoscyamine
KEGG reaction R08434

[Equation]
Hyoscyamine aldehyde <=> L-Hyoscyamine

[Compounds]
  L-Hyoscyamine (C02046, C17H23NO3)
  Hyoscyamine aldehyde (C22466, C17H21NO3)

[Substrate-product pairs]
  L-Hyoscyamine / Hyoscyamine aldehyde (RC00099)

[Pathways]
  Tropane, piperidine and pyridine alkaloid biosynthesis (map00960)
  Metabolic pathways (map01100)
  Biosynthesis of secondary metabolites (map01110)

[Orthologs]
  hyoscyamine dehydrogenase (HDH, K25998)

[Comment]
  unclear reaction
  hyoscyamine dehydrogenase

[References]
  Qiu F et al. Biochemical and metabolic insights into hyoscyamine dehydrogenase. ACS Catal 11:2912-2924 (2021) doi:10.1021/acscatal.0c04667
